MNXR135118: N-Acetylneuraminate,hydrogen-donor:oxygen oxidoreductase

Reaction: AH2 (MNXM1102421) + N-acetylneuraminate (MNXM1106046) + O2 (MNXM735438) = N-glycoloylneuraminate (MNXM1106131) + A (MNXM35) + H2O (WATER)
Not balanced or not checked.
Compounds:
- AH2 (MNXM1102421; seedM:cpd11610)
- N-acetylneuraminate (MNXM1106046; chebi:35418), C11H18NO9, charge -1, SMILES CC(=O)N[C@H]1[C@H]([C@H](O)[C@H](O)CO)OC(O)(C(=O)[O-])C[C@@H]1O
- O2 (MNXM735438; chebi:15379), O2, charge 0, SMILES O=O
- N-glycoloylneuraminate (MNXM1106131; chebi:29025), C11H18NO10, charge -1, SMILES O=C(CO)N[C@H]1[C@H]([C@H](O)[C@H](O)CO)OC(O)(C(=O)[O-])C[C@@H]1O
- A (MNXM35; chebi:13193), H4*, charge 0, SMILES [H][*]([H])([H])[H]
- H2O (WATER; mnx:WATER), H2O, charge 0, SMILES [H]O[H]

The same reaction in each source database:
- ModelSEED rxn06048 (N-Acetylneuraminate,hydrogen-donor:oxygen oxidoreductase; (N-acetyl-hydroxylating)): O2 + Neu5Ac + AH2 = H2O + NeuNGc + A
